Regulon: CcpA regulon
Organism: Streptococcus pneumoniae TIGR4
Source: RegPrecise 3
Regulator type: Transcription factor
Size: 171 genes in 73 operons
Method: comparative genomics reconstruction; positions are relative to the first gene's start codon
Biological process: Global catabolite repression
Effector: Fructose-1,6-bisphosphate; HPr, phosphocarrier protein
Regulator family: LacI
Regulator locus tag: SP_1999
Regulog: CcpA - Streptococcaceae

Regulated operons:
Operon galK-galT
  Site: AAGAAAACGATTACAC at -54 (score 4.2)
  galK (SP_1853): Galactokinase (EC 2.7.1.6)
  galT (SP_1852): Galactose-1-phosphate uridylyltransferase (EC 2.7.7.10)
Operon celQ
  Site: CAGAAAGCGTTGTCAA at -120 (score 4.4)
  celQ (SP_0473): Predicted cellobiose repressor, ROK family
Operon queA
  Site: GTGAAAACGATTTAAT at -92 (score 4.2)
  queA (SP_1416): S-adenosylmethionine:tRNA ribosyltransferase-isomerase (EC 5.-.-.-)
Operon shetA
  Site: ATTTAAGCGCTTTTAT at -52 (score 4.6)
  shetA (SP_0410): Exfoliative toxin A
Operon hexB
  Site: ATATAATCGCTATCAA at -44 (score 4.3)
  hexB (SP_0057): Beta-hexosaminidase (EC 3.2.1.52)
Operon bglA
  Site: AAGAATGCGTTTTCAT at -66 (score 4.8)
  bglA (SP_0303): 6-phospho-beta-glucosidase (EC 3.2.1.86)
Operon adhE
  Sites: ATGAAACTGTTTACAA at -94 (score 4.4); AATAATGCGTTATAAT at -72 (score 3.7)
  adhE (SP_2026): Alcohol dehydrogenase (EC 1.1.1.1); Acetaldehyde dehydrogenase (EC 1.2.1.10)
Operon treP-treA
  Site: TTGGTATCGTTTACAA at -63 (score 4.1)
  treP (SP_1884): Trehalose-specific PTS system, IIABC components (EC 2.7.1.69)
  treA (SP_1883): Trehalose-6-phosphate hydrolase (EC 3.2.1.93)
Operon scrA-scrK
  Site: ATAAAATCGCTTTCAA at -52 (score 4.8)
  scrA (SP_1722): Sucrose-specific PTS system, IIABC component (EC 2.7.1.69)
  scrK (SP_1721): Fructokinase (EC 2.7.1.4)
Operon msmK
  Site: TATAAAGCGTTTTCAT at -55 (score 4.9)
  msmK (SP_1580): Multiple sugar ABC transporter, ATP-binding protein
Operon pfk-pyk
  Site: ATGAAAACGATTTATC at -102 (score 4.1)
  pfk (SP_0896): 6-phosphofructokinase (EC 2.7.1.11)
  pyk (SP_0897): Pyruvate kinase (EC 2.7.1.40)
Operon manL-manM-manN
  Site: ATGAAAACGGTTTATA at -68 (score 4.6)
  manL (SP_0284): PTS system, mannose-specific IIAB components
  manM (SP_0283): PTS system, mannose-specific IIC component (EC 2.7.1.69)
  manN (SP_0282): PTS system, mannose-specific IID component (EC 2.7.1.69)
Operon hyl
  Site: TAGAAACCGTTTACAA at -128 (score 4.8)
  hyl (SP_0314): Hyaluronate lyase precursor (EC 4.2.2.1)
Operon hylD-ugl-hylE-hylF-hylG-yajC-ohl
  Sites: ATGAAAGCGCTAATAT at -107 (score 4.6); AAATAAAGGATTACAA at -63 (score 3.8)
  hylD (SP_0321): PTS system, hyaluronate-oligosaccharide-specific IIA component (EC 2.7.1.69)
  ugl (SP_0322): Unsaturated glucuronyl hydrolase (EC 3.2.1.-)
  hylE (SP_0323): PTS system, hyaluronate-oligosaccharide-specific IIB component (EC 2.7.1.69)
  hylF (SP_0324): PTS system, hyaluronate-oligosaccharide-specific IIC component (EC 2.7.1.69)
  hylG (SP_0325): PTS system, hyaluronate-oligosaccharide-specific IID component (EC 2.7.1.69)
  yajC (SP_0326): Preprotein translocase subunit YajC (TC 3.A.5.1.1)
  ohl (SP_0327): Oligohyaluronate lyase (EC 4.2.2.-)
Operon gatA-gatB-gatC
  Site: TTGACAACGGTTTCAT at -44 (score 4.6)
  gatA (SP_0645): PTS system, galactose-specific IIA component (EC 2.7.1.69)
  gatB (SP_0646): PTS system, galactose-specific IIB component (EC 2.7.1.69)
  gatC (SP_0647): PTS system, galactose-specific IIC component (EC 2.7.1.69)
Operon glpK-glpD-glpF
  Site: AAGAAAGCGCTTTATT at -75 (score 4.8)
  glpK (SP_2186): Glycerol kinase (EC 2.7.1.30)
  glpD (SP_2185): Alpha-glycerophosphate oxidase (EC 1.1.3.21)
  glpF (SP_2184): Glycerol uptake facilitator protein
Operon SP_0238-SP_0238
  Site: ATGAAAGCCATTATAA at 0 (score 4.1)
  SP_0238: Predicted transcriptional regulator, ACT family
  SP_0238 (SP_0239): Glycerol-3-phosphate dehydrogenase homolog (EC 1.1.1.94)
Operon phnA
  Site: TTGATATCGGTTTTTT at -111 (score 3.9)
  phnA (SP_1602): Zn-ribbon-containing protein involved in phosphonate metabolism
Operon ldh
  Site: ACTAAAACGTTTACAT at -117 (score 4.3)
  ldh (SP_1220): L-lactate dehydrogenase (EC 1.1.1.27)
Operon galR
  Site: GTGTAATCGTTTTCTT at -126 (score 4.2)
  galR (SP_1854): Galactose utilization transcriptional regulator GalR, LacI family
Operon yjbM-ppnK-yjbO
  Site: TTGAAAGCGGATTTAT at -106 (score 4.3)
  yjbM (SP_1097): GTP pyrophosphokinase (EC 2.7.6.5)
  ppnK (SP_1098): Predicted inorganic polyphosphate/ATP-NAD kinase
  yjbO (SP_1099): Similar to ribosomal large subunit pseudouridine synthase D, Bacillus subtilis YjbO type
Operon drrA-drrB-drrC
  Site: AGGCAAACGCTTGCAT at -154 (score 3.9)
  drrA (SP_0636): Daunorubicin resistance ATP-binding protein drrA
  drrB (SP_0637): Daunorubicin resistance transmembrane protein drrB
  drrC (SP_0638): Daunorubicin resistance transmembrane protein drrC
Operon malX-malC-malD-malA
  Site: TTGCAACCGTTTTCTA at -98 (score 4.4)
  malX (SP_2108): Maltose/maltodextrin ABC transporter, substrate-binding protein
  malC (SP_2109): Maltose/maltodextrin ABC transporter, permease protein 1
  malD (SP_2110): Maltose/maltodextrin ABC transporter, permease protein 2
  malA (SP_2111): Maltodextrose utilization protein MalA
Operon acuB
  Site: ATGTAAGCGTTTGATA at -68 (score 4.3)
  acuB (SP_0754): Acetoin utilization protein AcuB
Operon ptsG-SP_0759-rgfB
  Site: ATAAAAGCCTTTACAA at -102 (score 4.4)
  ptsG (SP_0758): PTS system glucose-specific EIICBA component (EC 2.7.1.69)
  SP_0759: Hypothetical protein
  rgfB (SP_0760): Exodeoxyribonuclease III (EC 3.1.11.2)
Operon arcD-arcT
  Site: TAGAAAGCGTTTTCTT at -79 (score 5.1)
  arcD (SP_2152): Arginine/ornithine antiporter
  arcT (SP_2153): Xaa-His dipeptidase (EC 3.4.13.3)
Operon fbaA
  Site: GAGAAAGGGTTTACAT at -137 (score 4)
  fbaA (SP_0605): Fructose-bisphosphate aldolase class II (EC 4.1.2.13)
Operon treR
  Site: TTGTAAACGATACCAA at -137 (score 4.1)
  treR (SP_1885): Trehalose utilization transcriptional regulator TreR, GntR family
Operon codY-pncA
  Site: ATGATAGCGATTAAAT at -28 (score 4.3)
  codY (SP_1584): Amino acid metabolism global transcriptional regulator CodY, CodY family
  pncA (SP_1583): Nicotinamidase (EC 3.5.1.19)
Operon ccpA
  Site: TTGAAAGTGTTTACAA at -150 (score 4.6)
  ccpA (SP_1999): Carbon catabolism global transcriptional regulator CcpA, LacI family
Operon apbE
  Site: ATGTAAGGGCTTCAAT at -72 (score 4)
  apbE (SP_1470): Predicted thiamine biosynthesis lipoprotein
Operon ywcC
  Site: TTTAAAGTGCTTACAT at -85 (score 4.4)
  ywcC (SP_1506): 6-phosphogluconolactonase (EC 3.1.1.31)
Operon glcK
  Site: CTGTAAGCATTTTCAA at -41 (score 4.3)
  glcK (SP_0668): Glucokinase (EC 2.7.1.2)
Operon ackA
  Site: TTGAAAACGCTTAAAA at -30 (score 4.9)
  ackA (SP_2044): Acetate kinase (EC 2.7.2.1)
Operon hcaR
  Site: ATGAAAGGGATAACAA at -16 (score 4.1)
  hcaR (SP_2187): Predicted NADH peroxidase transcriptional regulator
Operon mtlA-mtlR-mtlF-mtlD
  Site: TTTTAAAGGTTTTTAA at -55 (score 4)
  mtlA (SP_0394): Mannitol-specific PTS system, IIBC component (EC 2.7.1.69)
  mtlR (SP_0395): Mannitol operon antiterminator, BglG family
  mtlF (SP_0396): Mannitol-specific PTS system, mannitol-specific IIA component (EC 2.7.1.69)
  mtlD (SP_0397): Mannitol-1-phosphate 5-dehydrogenase (EC 1.1.1.17)
Operon raiA
  Site: ATGAAAGCGTTATAAT at -57 (score 4.7)
  raiA (SP_2206): Ribosome-associated protein Y
Operon fucK-fucA-fucU-fucV-fucW-fucX-fucY-fucO-fucL-fucI
  Site: AAGTAAGCGTTCACAT at -77 (score 4.4)
  fucK (SP_2167): L-fuculokinase (EC 2.7.1.51)
  fucA (SP_2166): L-fuculose phosphate aldolase (EC 4.1.2.17)
  fucU (SP_2165): L-fucose mutarotase (EC 5.1.3.-)
  fucV (SP_2164): Predicted L-fucose-specific phosphotransferase system, EIIA component
  fucW (SP_2163): Predicted L-fucose-specific phosphotransferase system, EIIB component
  fucX (SP_2162): Predicted L-fucose-specific phosphotransferase system, EIIC component
  fucY (SP_2161): Predicted L-fucose-specific phosphotransferase system, EIID component
  fucO (SP_2160): Alpha-L-fucosidase
  fucL (SP_2159): Fucolectin-related protein
  fucI (SP_2158): L-fucose isomerase (EC 5.3.1.25)
Operon coaA
  Site: AAGAAACCGCTTTATT at -64 (score 4.5)
  coaA (SP_0839): Pantothenate kinase (EC 2.7.1.33)
Operon livJ-livH-livM-livG-livF
  Site: AGGAAAACGTTATCAT at -102 (score 4.5)
  livJ (SP_0749): Branched-chain amino acid ABC transporter, substrate-binding protein
  livH (SP_0750): Branched-chain amino acid ABC transporter, permease protein 1
  livM (SP_0751): Branched-chain amino acid ABC transporter, permease protein 2
  livG (SP_0752): Branched-chain amino acid ABC transporter, ATP-binding protein 1
  livF (SP_0753): Branched-chain amino acid ABC transporter, ATP-binding protein 2
Operon bglG-alsA-alsB-alsC-alsD-alsE-tkt2
  Site: TTGAAAGCGATATAAT at -38 (score 4.5)
  bglG (SP_1621): Predicted transcription antiterminator, BglG family
  alsA (SP_1620): Predictes allulose PTS system, component IIA
  alsB (SP_1619): Predictes allulose PTS system, component IIA
  alsC (SP_1618): Predictes allulose PTS system, component IIB
  alsD (SP_1617): Predictes allulose PTS system, component IIBC
  alsE (SP_1616): Allulose-6-phosphate 3-epimerase (EC 5.1.3.-)
  tkt2 (SP_1615): Transketolase (EC 2.2.1.1)
Operon malM-malP
  Site: TTAAAAACGCTTGCAA at -110 (score 4.5)
  malM (SP_2107): 4-alpha-glucanotransferase (amylomaltase) (EC 2.4.1.25)
  malP (SP_2106): Maltodextrin phosphorylase (EC 2.4.1.1)
Operon agaL-msmE-msmF-msmG
  Site: TGGAAAGCGATTTCAG at -55 (score 4.3)
  agaL (SP_1898): Alpha-galactosidase (EC 3.2.1.22)
  msmE (SP_1897): Multiple sugar ABC transporter, substrate-binding protein
  msmF (SP_1896): Multiple sugar ABC transporter, permease protein 2
  msmG (SP_1895): Multiple sugar ABC transporter, permease protein 1
Operon adhB1
  Site: TGGAAAAGGCTTTCTT at -130 (score 4.1)
  adhB1 (SP_0285): Alcohol dehydrogenase (EC 1.1.1.1)
Operon bgaC-agaB-agaC-agaD-agaE
  Site: ATGAAAGCGCAAACTT at -37 (score 4.3)
  bgaC (SP_0060): Beta-galactosidase (EC 3.2.1.23)
  agaB (SP_0061): Predicted galactosamine-specific PTS, EIIB component (EC 2.7.1.69)
  agaC (SP_0062): Predicted galactosamine-specific PTS, EIIC component (EC 2.7.1.69)
  agaD (SP_0063): Predicted galactosamine-specific PTS, EIID component (EC 2.7.1.69)
  agaE (SP_0064): Predicted galactosamine-specific PTS, EIIA component (EC 2.7.1.69)
Operon pfl
  Site: TTGAAATCGGTTACTA at -78 (score 4.5)
  pfl (SP_0459): Pyruvate formate-lyase (EC 2.3.1.54)
Operon glgB-glgC-glgD-glgA
  Site: TAGAAAACGCTTACAG at -30 (score 4.8)
  glgB (SP_1121): 1,4-alpha-glucan (glycogen) branching enzyme, GH-13-type (EC 2.4.1.18)
  glgC (SP_1122): Glucose-1-phosphate adenylyltransferase (EC 2.7.7.27)
  glgD (SP_1123): Glucose-1-phosphate adenylyltransferase (EC 2.7.7.27)
  glgA (SP_1124): Glycogen synthase, ADP-glucose transglucosylase (EC 2.4.1.21)
Operon celZ2-SP_0475
  Site: TTGACAACGCTTTCTG at -63 (score 4.4)
  celZ2 (SP_0474): PTS system, cellobiose-specific IIC component (EC 2.7.1.69)
  SP_0475: Hypothetical protein
Operon yjbK
  Site: ATAAATCCGCTTTCAA at -37 (score 4.3)
  yjbK (SP_1096): Adenylate cyclase
Operon glpF2
  Site: ATAAAAACGCTTACAA at -140 (score 4.9)
  glpF2 (SP_1491): Glycerol uptake facilitator protein
Operon pflA
  Site: TATAAAACGTTTTCAA at -29 (score 4.9)
  pflA (SP_1976): Pyruvate formate-lyase activating enzyme (EC 1.97.1.4)
Operon hexA
  Site: TATAAAGCGCTTTCTT at -50 (score 4.8)
  hexA (SP_0498): Endo-beta-N-acetylglucosaminidase (EC 3.2.1.96)
Operon licT-bglP-bglH
  Site: ATAAAAACGGTTACAG at -169 (score 4.3)
  licT (SP_0576): Beta-glucoside bgl operon transcriptional antiterminator, BglG family
  bglP (SP_0577): Beta-glucoside-specific PTS system, IIBCA component (EC 2.7.1.69)
  bglH (SP_0578): 6-phospho-beta-glucosidase (EC 3.2.1.86)
Operon pulA
  Site: AAGAAAACGCTTGCAT at -70 (score 4.8)
  pulA (SP_0268): Pullulanase (EC 3.2.1.41)
Operon msmR
  Site: CTGAAATCGCTTTCCA at -68 (score 4.3)
  msmR (SP_1899): MSM (multiple sugar metabolism) operon regulatory protein
Operon atpE-atpB-atpF-atpH-atpA-atpG-atpD-atpC
  Site: TATTAAACGCTTCCAA at -93 (score 4.3)
  atpE (SP_1514): ATP synthase C chain (EC 3.6.3.14)
  atpB (SP_1513): ATP synthase A chain (EC 3.6.3.14)
  atpF (SP_1512): ATP synthase B chain (EC 3.6.3.14)
  atpH (SP_1511): ATP synthase delta chain (EC 3.6.3.14)
  atpA (SP_1510): ATP synthase alpha chain (EC 3.6.3.14)
  atpG (SP_1509): ATP synthase gamma chain (EC 3.6.3.14)
  atpD (SP_1508): ATP synthase beta chain (EC 3.6.3.14)
  atpC (SP_1507): ATP synthase epsilon chain (EC 3.6.3.14)
Operon nanR-nanE-nanA2-nanT-yjgK-neuA-yjhC-nanK
  Site: ATGTAAACGTTTACTT at -32 (score 5)
  nanR (SP_1331): Sialic acid utilization transcriptional regulator NanR, RpiR family
  nanE (SP_1330): N-acetylmannosamine-6-phosphate 2-epimerase (EC 5.1.3.9)
  nanA2 (SP_1329): N-acetylneuraminate lyase (EC 4.1.3.3)
  nanT (SP_1328): Predicted sialic acid transporter
  yjgK (SP_1327): Conserved hypothetical protein
  neuA (SP_1326): Sialidase (EC 3.2.1.18)
  yjhC (SP_1325): Predicted oxidoreductase (EC 1.1.1.-)
  nanK (SP_1324): N-acetylmannosamine kinase (EC 2.7.1.60)
Operon nanE-nanP
  Site: TTGAAAGCGTTTTAAT at -63 (score 5.1)
  nanE (SP_1685): N-acetylmannosamine-6-phosphate 2-epimerase (EC 5.1.3.9)
  nanP (SP_1684): PTS system, N-acetylglucosamine-specific IIABC component (EC 2.7.1.69)
Operon nanU-nanV-nanW
  Site: ATGAAATCGCATACAA at -71 (score 4.5)
  nanU (SP_1683): N-acetylneuraminate ABC transporter, substrate-binding protein
  nanV (SP_1682): N-acetylneuraminate ABC transporter, permease protein 1
  nanW (SP_1681): N-acetylneuraminate ABC transporter, permease protein 2
Operon ropA
  Site: TAGAAAATGTTATAAT at -53 (score 3.9)
  ropA (SP_0400): Cell division trigger factor (EC 5.2.1.8)
Operon eno
  Site: AAGAAAGCGATTACTT at -124 (score 4.7)
  eno (SP_1128): Enolase (EC 4.2.1.11)
Operon yuel
  Site: AAGTAATCGCTTTCTT at -55 (score 4.7)
  yuel (SP_1127): Conserved hypothetical protein
Operon celB-celR-celR-celA-SP_0309-celD
  Site: TTGGAAACGCTTTATT at -90 (score 4.5)
  celB (SP_0305): Cellobiose-specific PTS, component EIIB
  celR (SP_0306): Cellobiose utilization transcriptional regulator CelR, BglG family
  celR (SP_0307): Cellobiose utilization transcriptional regulator CelR, BglG family
  celA (SP_0308): Cellobiose-specific PTS, component EIIA
  SP_0309: Conserved hypothetical protein
  celD (SP_0310): Cellobiose-specific PTS, component EIIC
Operon lctO
  Site: AAGCAAACGCTTACTT at -34 (score 4.5)
  lctO (SP_0715): Lactate 2-monooxygenase (EC 1.13.12.4)
Operon yrhG
  Site: CAGAAAACGCTTCCTA at -68 (score 4.3)
  yrhG (SP_1215): Predicted permease
Operon merA
  Site: TGGAAAGCGTTTTTAT at -97 (score 4.5)
  merA (SP_1588): Mercuric ion reductase (EC 1.16.1.1)
Operon natA-natB
  Site: TTGTAAAGGCTATCAA at -56 (score 4.3)
  natA (SP_1717): Na+ export ABC transporter, ATP-binding protein
  natB (SP_1716): Na+ export ABC transporter, permease protein
Operon susT1-susT2-susX-susH
  Site: CAGAAAGCGCTATCAA at -150 (score 4.6)
  susT1 (SP_1798): Fructooligosaccharides ABC transporter, permease protein 1
  susT2 (SP_1797): Fructooligosaccharides ABC transporter, permease protein 2
  susX (SP_1796): Fructooligosaccharides ABC transporter, substrate-binding protein
  susH (SP_1795): Fructooligosaccharides hydrolase
Operon lacT-lacF-lacE-lacG
  Site: ATGTAAAGGTTTACAA at -180 (score 4.6)
  lacT (SP_1187): Predicted transcription antiterminator LacT, BglG family
  lacF (SP_1186): Lactose-specific PTS system, IIA component (EC 2.7.1.69)
  lacE (SP_1185): Lactose-specific PTS system, IIBC component (EC 2.7.1.69)
  lacG (SP_1184): 6-phospho-beta-galactosidase (EC 3.2.1.85)
Operon rpiA-deoB-SMU.1232c-punA
  Site: ATAAAAGCCTTTACAT at -53 (score 4.4)
  rpiA (SP_0828): Ribose 5-phosphate isomerase A (EC 5.3.1.6)
  deoB (SP_0829): Phosphopentomutase (EC 5.4.2.7)
  SMU.1232c (SP_0830): Conserved hypothetical protein
  punA (SP_0831): Purine nucleoside phosphorylase (EC 2.4.2.1)
Operon fucR
  Site: ATGTGAACGCTTACTT at -114 (score 4.4)
  fucR (SP_2168): L-fucose utilization transcriptional regulator FucR, DeoR family
Operon fucZ
  Site: TTGAAAACGAATACAA at -70 (score 4.5)
  fucZ (SP_2157): Lactaldehyde dehydrogenase involved in fucose or rhamnose utilization (EC 1.2.1.22)
Operon msmX-msmY-msmZ
  Site: ATGTAATCGTTATCAA at -38 (score 4.6)
  msmX (SP_0090): Multiple sugar ABC transporter, membrane-spanning permease protein MsmF
  msmY (SP_0091): Multiple sugar ABC transporter, membrane-spanning permease protein MsmG
  msmZ (SP_0092): Multiple sugar ABC transporter, substrate-binding protein
